Organism: Lactiplantibacillus plantarum (strain ATCC BAA-793 / NCIMB 8826 / WCFS1) (Lactobacillus plantarum)

Member: Thymidylate synthase, gene thyA (lp_1870), UniProt Q88W05, EC 2.1.1.45
  dUMP + (6R)-5,10-methylene-5,6,7,8-tetrahydrofolate = 7,8-dihydrofolate + dTMP [RHEA:12104]
  Location: Cytoplasm
  Evidence for the pathway: by sequence model

Pathway: dTTP biosynthesis (pyrimidine metabolism) in Lactiplantibacillus plantarum (strain ATCC BAA-793 / NCIMB 8826 / WCFS1) (Lactobacillus plantarum).
